Regulator: RITA1 (RBPJ interacting and tubulin associated 1)
Species: Homo sapiens
Database: CollecTRI2
Regulator class: candidate transcription cofactor
Content: signed links from curated resources and from text mining of abstracts (ExTRI2); counts in brackets are statements of an increase or a decrease

Activated targets (7):
- FBXW7 (F-box and WD repeat domain containing 7): ExTRI2; PMID 25445601
- JUN (Jun proto-oncogene, AP-1 transcription factor subunit): ExTRI2; PMID 22276160
- MAP2K4 (mitogen-activated protein kinase kinase 4): ExTRI2; PMID 22276160
- MAP3K5 (mitogen-activated protein kinase kinase kinase 5): ExTRI2; PMID 22276160
- TACC3 (transforming acidic coiled-coil containing protein 3): ExTRI2; PMID 30705408
- TP53 (tumor protein p53): ExTRI2 (7 up, 1 down); PMID 24308154, 25445601, 28435526, 22276160, 18341636, 21593792, 28547941, 25119136
- VEGFA (vascular endothelial growth factor A): ExTRI2 (2 up, 0 down); PMID 21593792, 19223463

Repressed targets (19):
- AURKA (aurora kinase A): ExTRI2 (3 up, 1 down); PMID 30705408
- BCL2 (BCL2 apoptosis regulator): ExTRI2 (0 up, 2 down); PMID 19411072, 30157040
- BCL2L1 (BCL2 like 1): ExTRI2; PMID 30157040
- BIRC2 (baculoviral IAP repeat containing 2): ExTRI2; PMID 30157040
- CCND1 (cyclin D1): ExTRI2; PMID 25445601
- CDK2 (cyclin dependent kinase 2): ExTRI2; PMID 25445601
- CDKN1A (cyclin dependent kinase inhibitor 1A): ExTRI2 (0 up, 2 down); PMID 19223463, 24345738
- CTNNB1 (catenin beta 1): ExTRI2; PMID 19411072
- GLI1 (GLI family zinc finger 1): ExTRI2; PMID 30447254
- HES1 (hes family bHLH transcription factor 1): ExTRI2; PMID 25445601
- HIF1A (hypoxia inducible factor 1 subunit alpha): ExTRI2 (1 up, 1 down); PMID 21593792, 19223463
- MAP4 (microtubule associated protein 4): ExTRI2; PMID 19411072
- MCL1 (MCL1 apoptosis regulator, BCL2 family member): ExTRI2 (0 up, 2 down); PMID 30157040, 19411072, 28435526
- MDM2 (MDM2 proto-oncogene): ExTRI2; PMID 19223463
- MYC (MYC proto-oncogene, bHLH transcription factor): ExTRI2 (0 up, 2 down); PMID 28435526, 19411072, 30157040
- PXN (paxillin): ExTRI2; PMID 31353815
- RELA (RELA proto-oncogene, NF-kB subunit): ExTRI2; PMID 25445601
- TPX2 (TPX2 microtubule nucleation factor): ExTRI2; PMID 30705408
- XIAP (X-linked inhibitor of apoptosis): ExTRI2; PMID 30157040

Targets with no sign in the literature, given a negative sign by the database's default rules (2):
- MTOR (mechanistic target of rapamycin kinase): ExTRI2; PMID 23238993
- PRKAA1 (protein kinase AMP-activated catalytic subunit alpha 1): ExTRI2; PMID 23238993
